MNXR195202: peroxidase

Reaction: (E)-sinapate + H2O2 = Acceptor + 2 H2O
Not balanced or not checked.
Compounds:
- (E)-sinapate (MNXM726760; chebi:30023), C11H11O5, charge -1, SMILES COC1=CC(/C=C/C(=O)[O-])=CC(OC)=C1O
- H2O2 (MNXM732620; chebi:16240), H2O2, charge 0, SMILES [H]OO[H]
- Acceptor (MNXM8975; keggC:C00028)
- H2O (WATER; mnx:WATER), H2O, charge 0, SMILES [H]O[H]
EC numbers: 1.11.1.7 (peroxidase)

The same reaction in each source database:
- SABIO-RK 15819: H2O2 + Sinapate = 2 H2O + Oxidized donor
